Left side:
- (14S)-hydroperoxy-(4Z,7Z,10Z,12E,16Z,19Z)-docosahexaenoate [14(S)-HPDHE(1−)]: CHEBI:78048; formula C22H31O4, charge -1; SMILES CC/C=C\C/C=C\C[C@@H](/C=C/C=C\C/C=C\C/C=C\CCC(=O)[O-])OO
Right side:
- (13S,14S)-epoxy-(4Z,7Z,9E,11E,16Z,19Z)-docosahexaenoate: CHEBI:131958; formula C22H29O3, charge -1; SMILES CC/C=C\C/C=C\C[C@@H]1O[C@H]1/C=C/C=C/C=C\C/C=C\CCC(=O)[O-]
- H2O [water]: CHEBI:15377; formula H2O, charge 0; SMILES O
Reaction SMILES (left to right): CC/C=C\C/C=C\C[C@@H](/C=C/C=C\C/C=C\C/C=C\CCC(=O)[O-])OO>>CC/C=C\C/C=C\C[C@@H]1O[C@H]1/C=C/C=C/C=C\C/C=C\CCC(=O)[O-].[H]O[H]
Status: approved, chemically balanced.

Enzymes curated in Swiss-Prot (3 proteins, 3 organisms):
- Homo sapiens (Human): ALOX12, Polyunsaturated fatty acid lipoxygenase ALOX12 (P18054; physiological direction left-to-right; experimental; PMID:23504711)
- Mus musculus (Mouse): Alox12, Polyunsaturated fatty acid lipoxygenase ALOX12 (P39655; physiological direction left-to-right; by similarity)
- Rattus norvegicus (Rat): Alox12, Polyunsaturated fatty acid lipoxygenase ALOX12 (F1LQ70; physiological direction left-to-right; by similarity)

Literature: PMID:23504711

These participants make up RHEA:53532: (14S)-hydroperoxy-(4Z,7Z,10Z,12E,16Z,19Z)-docosahexaenoate = (13S,14S)-epoxy-(4Z,7Z,9E,11E,16Z,19Z)-docosahexaenoate + H2O
